2-bromoethylamine
Mus musculus, Comparative Toxicogenomics Database, MeSH C004504

2-bromoethylamine results in decreased expression of mRNA:
- Nfat5 (PMID 20823374)

2-bromoethylamine results in decreased expression of protein:
- Nfat5 (PMID 20823374)

2-bromoethylamine results in increased expression of protein:
- Srxn1 (PMID 27358234)

Interactions in context:
- 2-bromoethylamine inhibits the reaction [Sodium Chloride affects the localization of NFAT5 protein] (PMID 20823374)
- 2-bromoethylamine inhibits the reaction [Sodium Chloride results in increased expression of NFAT5 mRNA] (PMID 20823374)
- 2-bromoethylamine inhibits the reaction [Sodium Chloride results in increased expression of NFAT5 protein] (PMID 20823374)
